Fatty acids ß-oxidation pathways in cardiomyocytes mitochondria are strongly downregulated by oxaliplatin
Oxaliplatin-induced cardiotoxicity in mice is connected to the changes in energy metabolism in the heart tissue. Junwei Du, et al. Cardiooncology. 2026;12(NA). PMC13005559, F4

Fatty acids ß-oxidation pathways in cardiomyocytes mitochondria are strongly downregulated by oxaliplatin. Abbreviations: ACAA2, Acetyl-CoA Acyltransferase 2 (Acaa2), ACAT1, acetyl-CoA acetyltransferase 1 (Acat1), ACSL1, acyl-CoA synthetase long chain family member 1 (Acsl1); CACT, Carnitine acylcarnitine translocase (Slc25a20); CPT1B, Carnitine O-palmitoyltransferase 1 (Cpt1b); CPT2, Carnitine O-palmitoyltransferase 2 (Cpt2); ECHS1, enoyl-CoA hydratase, short chain 1 (Echs1); HADH, hydroxyacyl-CoA dehydrogenase (Hadh); HADHA and HADHB, hydroxyacyl-CoA dehydrogenase alpha and beta subunits of the mitochondrial trifunction protein complex (Hadha and Hadhb); H-FABP, heart fatty acid binding protein (Fabp3); LCAD, long chain acyl-CoA dehydrogenases (Acadl); MCAD, medium chain acyl-CoA dehydrogenase (Acadm); MTP, mitochondrial trifunction protein complex; OGDH, oxoglutarate dehydrogenase (Ogdh); SCAD, small chain acyl-CoA dehydrogenase (Acads); VLCAD, very long chain acyl-CoA dehydrogenases (Acadvl); VDAC, voltage dependent ion channels (Vdac1, Vdac2, or Vdac3). The pathway is derived from KEGG pathway map00071. No upregulated genes were detected. Based on RNA-seq analysis on n = 4 control and n = 5 oxaliplatin-treated mice

Candidate Homo sapiens genes, from OCR of the figure and alias matching: ACSL1, CPT1B, AR, CPT2, C6, ECHS1, HADHA, HADHB, HADH, ACAA2, ACAT1, OGDH
Candidate Mus musculus genes, from OCR of the figure and alias matching: fa, Acsl1, Cpt1b, Ar, Cpt2, C6, Echs1, Hadha, Hadhb, Hadh, Acaa2, Acat1, Ogdh
